Left side:
- a 1,2-diacyl-sn-glycero-3-phosphoethanolamine [1,2-diacyl-sn-glycero-3-phosphoethanolamine zwitterion]: CHEBI:64612; formula C7H12NO8PR2, charge 0; SMILES [1*]C(=O)OC[C@H](COP(=O)([O-])OCC[NH3+])OC([2*])=O
- H2O [water]: CHEBI:15377; formula H2O, charge 0; SMILES O
Right side:
- a 2-acyl-sn-glycero-3-phosphoethanolamine [2-acyl-sn-glycero-3-phosphoethanolamine zwitterion]: CHEBI:65213; formula C6H13NO7PR, charge 0; SMILES *C(=O)O[C@H](CO)COP(=O)([O-])OCC[NH3+]
- a fatty acid [fatty acid anion]: CHEBI:28868; formula CO2R, charge -1; SMILES *C(=O)[O-]
- H(+) [hydron]: CHEBI:15378; formula H, charge 1; SMILES [H+]
Reaction SMILES (left to right): [1*]C(=O)OC[C@H](COP(=O)([O-])OCC[NH3+])OC([2*])=O.[H]O[H]>>*C(=O)O[C@H](CO)COP(=O)([O-])OCC[NH3+].*C(=O)[O-].[H+]
Status: approved, chemically balanced.

Enzymes curated in Swiss-Prot (3 proteins, 3 organisms):
- Homo sapiens (Human): DDHD1, Phospholipase DDHD1 (Q8NEL9; physiological direction left-to-right; experimental; PMID:20359546)
- Bos taurus (Bovine): DDHD1, Phospholipase DDHD1 (O46606; physiological direction left-to-right; by similarity)
- Mus musculus (Mouse): Ddhd1, Phospholipase DDHD1 (Q80YA3; physiological direction left-to-right; by similarity)

These participants make up RHEA:44408: a 1,2-diacyl-sn-glycero-3-phosphoethanolamine + H2O = a 2-acyl-sn-glycero-3-phosphoethanolamine + a fatty acid + H(+)
Gene Ontology function: GO:0008970 glycerophospholipid phospholipase A1 activity
Specific form of: a glycerophospholipid + H2O = a 2-acyl-sn-glycero-3-phospholipid + a fatty acid + H(+) (RHEA:67424)
General form of 1 reaction(s):
- 1-acyl-2-(5Z,8Z,11Z,14Z)-eicosatetraenoyl-sn-glycero-3-phosphoethanolamine + H2O = 2-(5Z,8Z,11Z,14Z)-eicosatetraenoyl-sn-glycero-3-phosphoethanolamine + a fatty acid + H(+) (RHEA:74251)
